NAD+ synthase (glutamine-hydrolysing)
EC 6.3.5.1
Class: Ligases > Forming carbon-nitrogen bonds > Carbon-nitrogen ligases with glutamine as amido-N-donor
Systematic name: deamido-NAD+:L-glutamine amido-ligase (AMP-forming)
Also called: NAD synthetase (glutamine-hydrolysing); nicotinamide adenine dinucleotide synthetase (glutamine); desamidonicotinamide adenine dinucleotide amidotransferase; DPN synthetase

Reaction
* ATP + deamido-NAD+ + L-glutamine + H2O = AMP + diphosphate + NAD+ + L-glutamate

Reactions in KEGG
* ATP + Deamino-NAD+ + Ammonia <=> AMP + Diphosphate + NAD+ (R00189)
* ATP + Deamino-NAD+ + L-Glutamine + H2O <=> AMP + Diphosphate + NAD+ + L-Glutamate (R00257)

Substrates
* ATP; deamido-NAD+; L-glutamine; H2O

Products
* AMP; diphosphate; NAD+; L-glutamate

Pathways
* Nicotinate and nicotinamide metabolism (map00760)
* Metabolic pathways (map01100)

Comment
* NH3 can act instead of glutamine (cf. EC 6.3.1.5 NAD+ synthase).

Orthologs
* NAD+ synthase (glutamine-hydrolysing) (NADSYN1, QNS1, K01950): human NADSYN1; budding yeast QNS1; Arabidopsis AT1G55090

History
* EC 6.3.5.1 created 1961

References
* IMSANDE J. Pathway of diphosphopyridine nucleotide biosynthesis in Escherichia coli. J Biol Chem 236:1494-7 (1961) PMID:13717628
* IMSANDE J and HANDLER P. Biosynthesis of diphosphopyridine nucleotide. III. Nicotinic acid mononucleotide pyrophos-phorylase. J Biol Chem 236:525-30 (1961) PMID:13717627
